toxoflavin
Mus musculus, Comparative Toxicogenomics Database, MeSH C009570

Interactions in context:
- toxoflavin analog inhibits the reaction [[Dexamethasone co-treated with TNFSF11 protein] results in increased expression of P4HB protein] (PMID 39393751)

Effects on cell and tissue processes:
- toxoflavin analog inhibits the reaction [Dexamethasone results in increased filamentous actin], in Osteoclasts, Cells, Cultured (PMID 39393751)
- toxoflavin analog inhibits the reaction [Dexamethasone results in increased lysosome organization], in Osteoclasts, Cells, Cultured (PMID 39393751)
- toxoflavin analog inhibits the reaction [[Dexamethasone co-treated with TNFSF11 protein] results in increased osteoclast differentiation], in Bone Marrow, Monocytes, Cells, Cultured (PMID 39393751)
- toxoflavin analog inhibits the reaction [[[Dexamethasone co-treated with TNFSF11 protein] results in increased osteoclast differentiation] which results in decreased expression of NFE2L2 protein], in Bone Marrow, Monocytes, Cells, Cultured, Intracellular Space (PMID 39393751)
- toxoflavin analog inhibits the reaction [[[Dexamethasone co-treated with TNFSF11 protein] results in increased osteoclast differentiation] which results in increased abundance of Reactive Oxygen Species], in Bone Marrow, Monocytes, Cells, Cultured, Intracellular Space (PMID 39393751)
- toxoflavin analog inhibits the reaction [[[Dexamethasone co-treated with TNFSF11 protein] results in increased osteoclast differentiation] which results in increased expression of CTSK mRNA], in Bone Marrow, Monocytes, Cells, Cultured (PMID 39393751)
- toxoflavin analog inhibits the reaction [[[Dexamethasone co-treated with TNFSF11 protein] results in increased osteoclast differentiation] which results in increased expression of CTSK protein], in Bone Marrow, Monocytes, Cells, Cultured (PMID 39393751)
- toxoflavin analog inhibits the reaction [[[Dexamethasone co-treated with TNFSF11 protein] results in increased osteoclast differentiation] which results in increased expression of NFATC1 mRNA], in Bone Marrow, Monocytes, Cells, Cultured (PMID 39393751)
- toxoflavin analog promotes the reaction [[[Dexamethasone co-treated with TNFSF11 protein] results in increased osteoclast differentiation] which results in increased expression of NFATC1 protein], in Bone Marrow, Monocytes, Cells, Cultured (PMID 39393751)
